Text mining of the figure suggests these Homo sapiens genes: TECR, LARGE1, NFATC2IP, RASA1, RAD51, TTK, RAD52

Caption: Model for repair of a telomeric stalled replication fork. A replication fork is stalled at the Tus/Ter barrier (top). Resection of the lagging strand followed by DNA replication resumption would leave a ssDNA gap behind the fork (depicted on the left). The gap can be filled by post-replicative HR mediated by the Rad51 and Rad52 proteins amongst others. Deletions may arise via non-allelic HR repair of the ssDNA gap, in a process that is counteracted by Sgs1’s ability to disrupt aberrant strand invasion events. Alternatively, extended or prolonged fork regression might occur that is mediated by Mph1 (depicted on the right). Binding of Telomerase and the addition of telomeric repeats to the regressed fork could create a recombinogenic substrate that engages in HR with the telomeric repeats downstream of the Ter sites. Resolution of this HR intermediate would result in the observed telomere-proximal truncations observed in esc2 mutants. Large structural rearrangements could arise if unresolved HR intermediates are carried into mitosis and undergo chromosome breakage. Loss of Esc2 is proposed to lead to dysregulation of Mph1 activity, resulting in more extensive fork regression. Srs2 might normally serve to prevent HR intermediates from being processed correctly, with the result that srs2 cells funnel intermediates preferentially down the left branch of the pathway.
Paper: Esc2 promotes telomere stability in response to DNA replication stress. Signe W Jørgensen, et al. Nucleic Acids Res. 2019 May 21;47(9):4597-4611. PMC6511870, F7
Pathway figure: Model for repair of a telomeric stalled replication fork
